Reaction: Isopentenyl diphosphate + Geranyl diphosphate <-> Diphosphate + trans,trans-Farnesyl diphosphate (SABIO-RK)

Abies grandis: (2E,6E)-farnesyl diphosphate synthase (EC 2.5.1.10). Source: Partial purification and characterization of the short-chain prenyltransferases, gernayl diphospate synthase and farnesyl diphosphate synthase, from Abies grandis (grand fir) (PMID 11368347).
  Geranyl diphosphate + Isopentenyl diphosphate => trans,trans-Farnesyl diphosphate + Diphosphate; cofactor Mg2+; rate law Michaelis-Menten; pH 7, 30 °C; concentration(Isopentenyl diphosphate) 5e-05 M, concentration(Mg2+) 0.005 M, Km(Geranyl diphosphate) 1.8e-06 M
Artemisia tridentata subsp. spiciformis: (2E,6E)-farnesyl diphosphate synthase (EC 2.5.1.10), FDS-1 (Q7XYS9). Source: Enzymes encoded by the farnesyl diphosphate synthase gene family in the Big Sagebrush Artemisia tridentata ssp. spiciformis (PMID 12782626).
  Isopentenyl diphosphate + Geranyl diphosphate => Diphosphate + trans,trans-Farnesyl diphosphate; tissue shoot; recombinant; pH 7, 30 °C; concentration(Isopentenyl diphosphate) 5e-05 M, kcat/Km(Geranyl diphosphate) 1.657e+06 M^-1 s^-1, kcat 2.65 s^-1, concentration(Geranyl diphosphate) 0 to 0.00015 M, Km(Geranyl diphosphate) 1.6e-06 ± 5e-07 M, concentration(unknown compound) 0.0003 to 0.01 mg/ml
Artemisia tridentata subsp. spiciformis: (2E,6E)-farnesyl diphosphate synthase (EC 2.5.1.10), FDS-2 (Q7XYT0). Source: Enzymes encoded by the farnesyl diphosphate synthase gene family in the Big Sagebrush Artemisia tridentata ssp. spiciformis (PMID 12782626).
  Geranyl diphosphate + Isopentenyl diphosphate => Diphosphate + trans,trans-Farnesyl diphosphate; tissue shoot; recombinant; pH 7, 30 °C; concentration(Isopentenyl diphosphate) 5e-05 M, Km(Geranyl diphosphate) 1.31e-05 ± 1e-06 M, kcat 3.3 s^-1, concentration(unknown compound) 0.0003 to 0.01 mg/ml, concentration(Geranyl diphosphate) 0 to 0.00015 M, kcat/Km(Geranyl diphosphate) 2.517e+05 M^-1 s^-1
Cucurbita sp.: (2E,6E)-farnesyl diphosphate synthase (EC 2.5.1.10). Source: The purification of prenyltransferase and isopentenyl pyrophosphate isomerase of pumpkin fruit and their some properties (PMID 4303505).
  Geranyl diphosphate + Isopentenyl diphosphate => trans,trans-Farnesyl diphosphate + Diphosphate; tissue fruit; pH 7, 37 °C; Km(Geranyl diphosphate) 1.3e-06 M, concentration(Isopentenyl diphosphate) 0.025 M, concentration(unknown compound) 0.07 mg/ml, concentration(Geranyl diphosphate) 2.5e-07 to 2e-05 M
Escherichia coli: (2E,6E)-farnesyl diphosphate synthase (EC 2.5.1.10), ispA (P22939). Source: Preparation, characterization, and optimization of an in vitro C30 carotenoid pathway (PMID 16269684).
  Isopentenyl diphosphate + Geranyl diphosphate => trans,trans-Farnesyl diphosphate + Diphosphate; cofactor Mg2+; rate law Michaelis-Menten; recombinant; pH 7.7, 37 °C; concentration(Isopentenyl diphosphate) 1e-05 to 5e-05 M, concentration(Mg2+) 0.003 M, Km(Isopentenyl diphosphate) 1.03e-05 M, concentration(unknown compound) 0.0184 mg/ml, Vmax 6.611e-09 M s^-1, Vmax/Km(Isopentenyl diphosphate) 0.001194 s^-1
  Geranyl diphosphate + Isopentenyl diphosphate => trans,trans-Farnesyl diphosphate + Diphosphate; cofactor Mg2+; rate law Michaelis-Menten; recombinant; pH 7.7, 37 °C; concentration(Mg2+) 0.003 M, concentration(Geranyl diphosphate) 2.5e-06 to 5e-05 M, Vmax 6.611e-09 M s^-1, Km(Geranyl diphosphate) 5.5e-06 M, concentration(unknown compound) 0.0184 mg/ml
Geobacillus stearothermophilus: (2E,6E)-farnesyl diphosphate synthase (EC 2.5.1.10), Q08291. Source: Conversion from farnesyl diphosphate synthase to geranylgeranyl diphosphate synthase by random chemical mutagenesis (PMID 8626566).
  Geranyl diphosphate + Isopentenyl diphosphate => Diphosphate + trans,trans-Farnesyl diphosphate; recombinant; pH 8.5, 55 °C; Km(Geranyl diphosphate) 1.04e-05 ± 1.5e-06 M, Vmax 0.0001498 ± 8.8e-06 mol s^-1 g^-1, concentration(Isopentenyl diphosphate) 5e-05 M
  Geranyl diphosphate + Isopentenyl diphosphate => Diphosphate + trans,trans-Farnesyl diphosphate
  Isopentenyl diphosphate + Geranyl diphosphate => Diphosphate + trans,trans-Farnesyl diphosphate
  Isopentenyl diphosphate + Geranyl diphosphate => trans,trans-Farnesyl diphosphate + Diphosphate; recombinant; pH 8.5, 55 °C; concentration(Geranyl diphosphate) 0.0001 M, Vmax 0.0001733 ± 1.917e-06 mol s^-1 g^-1, Km(Isopentenyl diphosphate) 1.06e-05 ± 5e-07 M
Homo sapiens: dimethylallyltranstransferase (EC 2.5.1.1), FDPS (P14324). Source: Human liver prenyltransferase and its characterization (PMID 7295734).
  Isopentenyl diphosphate + Geranyl diphosphate => trans,trans-Farnesyl diphosphate + Diphosphate; tissue liver; rate law Sequential ordered Bi Bi; pH 7.8, 37 °C; concentration(unknown compound) 1.56e-05 mg/ml, Vmax 1.783e-05 to 1.833e-05 ± 3.833e-06 mol s^-1 g^-1, Km(Isopentenyl diphosphate) 9.4e-07 ± 2.7e-07 M, concentration(Geranyl diphosphate) 2.5e-07 to 2e-06 M, Kd(Geranyl diphosphate) 1.4e-07 ± 3e-08 M, Km(Geranyl diphosphate) 4.4e-07 ± 7e-08 M, concentration(Isopentenyl diphosphate) 2e-07 to 1e-06 M
  Geranyl diphosphate + Isopentenyl diphosphate => Diphosphate + trans,trans-Farnesyl diphosphate; tissue liver; rate law Michaelis-Menten; pH 7.8, 37 °C; Km(Geranyl diphosphate) 2.6e-07 ± 2e-08 M, concentration(Geranyl diphosphate) 0 to 2e-06 M, concentration(unknown compound) 1.5e-05 mg/ml, Vmax 1.783e-05 ± 3.167e-06 mol s^-1 g^-1, concentration(Isopentenyl diphosphate) 5e-07 M
  Geranyl diphosphate + Isopentenyl diphosphate => trans,trans-Farnesyl diphosphate + Diphosphate; tissue liver; rate law Michaelis-Menten; pH 7.8, 37 °C; concentration(unknown compound) 1.5e-05 mg/ml, Km(Geranyl diphosphate) 2.15e-06 ± 7e-08 M, Vmax 1.783e-05 ± 3.167e-06 mol s^-1 g^-1, concentration(Geranyl diphosphate) 0 to 2e-06 M, concentration(Isopentenyl diphosphate) 5e-07 M
  Geranyl diphosphate + Isopentenyl diphosphate => Diphosphate + trans,trans-Farnesyl diphosphate; tissue liver; rate law Michaelis-Menten; pH 7.8, 37 °C; Km(Isopentenyl diphosphate) 3.5e-07 ± 4e-08 M, concentration(Geranyl diphosphate) 5e-07 M, concentration(unknown compound) 1.5e-05 mg/ml, concentration(Isopentenyl diphosphate) 0 to 2e-06 M
  Geranyl diphosphate + Isopentenyl diphosphate => trans,trans-Farnesyl diphosphate + Diphosphate; tissue liver; rate law Michaelis-Menten; pH 7.8, 37 °C; Vmax 1.833e-05 ± 3.833e-06 mol s^-1 g^-1, concentration(unknown compound) 1.5e-05 mg/ml, concentration(Isopentenyl diphosphate) 0 to 2e-06 M, Km(Isopentenyl diphosphate) 3.5e-07 ± 4e-08 M, concentration(Geranyl diphosphate) 5e-07 M
  Geranyl diphosphate + Isopentenyl diphosphate => Diphosphate + trans,trans-Farnesyl diphosphate; tissue liver; activated by Mg2+; rate law Michaelis-Menten; pH 7.8, 37 °C; Km(Mg2+) 8.9e-05 M, concentration(Mg2+) 0 to 0.002 M, concentration(Isopentenyl diphosphate) 1.6e-05 M, Vmax 1.783e-05 to 1.833e-05 ± 3.833e-06 mol s^-1 g^-1, concentration(Geranyl diphosphate) 1.6e-05 M
  Geranyl diphosphate + Isopentenyl diphosphate => trans,trans-Farnesyl diphosphate + Diphosphate; tissue liver; activated by Mn2+; rate law Michaelis-Menten; pH 7.8, 37 °C; concentration(Geranyl diphosphate) 1.6e-05 M, concentration(Mn2+) 0 to 2e-05 M, Km(Mn2+) 3.7e-06 M, Vmax 1.783e-05 to 1.833e-05 ± 3.833e-06 mol s^-1 g^-1, concentration(Isopentenyl diphosphate) 1.6e-05 M
Rattus norvegicus: (2E,6E)-farnesyl diphosphate synthase (EC 2.5.1.10), Fdps (P05369). Source: Isoprenoid biosynthesis in rat liver mitochondria. Studies on farnesyl pyrophosphate synthase and trans-prenyltransferase (PMID 8119922).
  Geranyl diphosphate + Isopentenyl diphosphate => Diphosphate + trans,trans-Farnesyl diphosphate; tissue liver; pH 6.5, 37 °C; Km(Geranyl diphosphate) 6e-07 M, concentration(Isopentenyl diphosphate) 2e-05 M, concentration(Geranyl diphosphate) 0 to 2e-05 M
  Isopentenyl diphosphate + Geranyl diphosphate => Diphosphate + trans,trans-Farnesyl diphosphate; tissue liver; pH 6.5, 37 °C; Km(Isopentenyl diphosphate) 3e-06 M, concentration(Isopentenyl diphosphate) 0 to 2e-05 M, concentration(Geranyl diphosphate) 2.5e-05 M
Saccharomyces cerevisiae: (2E,6E)-farnesyl diphosphate synthase (EC 2.5.1.10), BTS1 (Q12051). Source: Crystal structure of type-III geranylgeranyl pyrophosphate synthase from Saccharomyces cerevisiae and the mechanism of product chain length determination (PMID 16554305).
  Geranyl diphosphate + Isopentenyl diphosphate => trans,trans-Farnesyl diphosphate + Diphosphate; rate law Michaelis-Menten; recombinant; pH 7.5, 25 °C; concentration(Isopentenyl diphosphate) 5e-05 M, kcat 0.013 ± 0.001 s^-1, concentration(Geranyl diphosphate) 2.5e-07 to 5e-05 M, concentration(unknown compound) 2e-07 M, Km(Geranyl diphosphate) 9e-07 ± 1e-07 M
  Geranyl diphosphate + Isopentenyl diphosphate => Diphosphate + trans,trans-Farnesyl diphosphate; rate law Michaelis-Menten; recombinant; pH 7.5, 25 °C; Km(Isopentenyl diphosphate) 1.3e-06 ± 2e-07 M, concentration(Geranyl diphosphate) 2e-05 M, concentration(Isopentenyl diphosphate) 2.5e-07 to 0.0004 M, concentration(unknown compound) 2e-07 M, kcat 0.013 ± 0.001 s^-1
  Isopentenyl diphosphate + Geranyl diphosphate => trans,trans-Farnesyl diphosphate + Diphosphate
  Geranyl diphosphate + Isopentenyl diphosphate => trans,trans-Farnesyl diphosphate + Diphosphate
Thermococcus kodakaraensis: geranylgeranyl diphosphate synthase (EC 2.5.1.29). Source: Temperature-dependent modulation of farnesyl diphosphate/geranylgeranyl diphosphate synthase from hyperthermophilic archaea (PMID 15541397).
  Isopentenyl diphosphate + Geranyl diphosphate => trans,trans-Farnesyl diphosphate + Diphosphate; recombinant; pH 8, 90 °C; concentration(unknown compound) 5e-06 to 1e-05 mg/ml, kcat 231 ± 8 s^-1, concentration(Geranyl diphosphate) 0 to 5e-05 M, Km(Geranyl diphosphate) 3e-06 ± 3e-07 M, concentration(Isopentenyl diphosphate) 0.0001 M
  Isopentenyl diphosphate + Geranyl diphosphate => Diphosphate + trans,trans-Farnesyl diphosphate; recombinant; pH 8, 70 °C; concentration(Isopentenyl diphosphate) 0.0001 M, concentration(Geranyl diphosphate) 0 to 5e-05 M, kcat 104 ± 2 s^-1, concentration(unknown compound) 5e-06 to 1e-05 mg/ml, Km(Geranyl diphosphate) 2.2e-06 ± 2e-07 M
  Isopentenyl diphosphate + Geranyl diphosphate => Diphosphate + trans,trans-Farnesyl diphosphate; recombinant; pH 8, 70 °C; kcat 120 ± 3 s^-1, Km(Isopentenyl diphosphate) 2.2e-05 ± 2e-06 M, concentration(Geranyl diphosphate) 2.5e-05 M, concentration(Isopentenyl diphosphate) 0 to 5e-05 M, concentration(unknown compound) 5e-06 to 1e-05 mg/ml
  Isopentenyl diphosphate + Geranyl diphosphate => Diphosphate + trans,trans-Farnesyl diphosphate; recombinant; pH 8, 90 °C; Km(Isopentenyl diphosphate) 3.1e-05 ± 3e-06 M, concentration(Geranyl diphosphate) 2.5e-05 M, kcat 279 ± 9 s^-1, concentration(unknown compound) 5e-06 to 1e-05 mg/ml, concentration(Isopentenyl diphosphate) 0 to 5e-05 M